Cofactor and Prosthetic Group Biosynthesis in Escherichia coli C (part 1 of 2)
Subsystem of iEC1344_C, a genome-scale metabolic model of Escherichia coli C. It holds 226 reactions and 178 genes.
The model file names no subsystems; reactions are grouped by the subsystem or pathway that their identifiers have in BiGG, VMH, KEGG or MetaCyc, so a group may be only a fragment of its pathway.

- Apoprotein + CoA => Acyl carrier protein + H+ + Adenosine 3',5'-bisphosphate in the cytosol. Acyl-carrier protein synthase (EC 2.7.8.7), encoded by AcpT or AcpS.
- Chorismate + L-Glutamine => 4-amino-4-deoxychorismate + L-Glutamate in the cytosol. 4-amino-4-deoxychorismate synthase (EC 2.6.1.85), encoded by PabA and PabB.
- 4-amino-4-deoxychorismate => 4-Aminobenzoate + H+ + Pyruvate in the cytosol. 4-aminobenzoate synthase (EC 4.1.3.38), encoded by PabC.
- 4-Aminobenzoate + 6-hydroxymethyl-dihydropterin pyrophosphate => Dihydropteroate + Diphosphate in the cytosol. Dihydropteroate synthase (EC 2.5.1.15), encoded by FolP.
- ATP + Dihydropteroate + L-Glutamate => ADP + 7,8-Dihydrofolate + H+ + Phosphate in the cytosol. Dihydrofolate synthase (EC 6.3.2.12, 6.3.2.17), encoded by FolC.
- 7,8-Dihydrofolate + H+ + NADPH <=> NADP+ + 5,6,7,8-Tetrahydrofolate in the cytosol. Dihydrofolate reductase (EC 1.5.1.3), encoded by FolM or FolA.
- Glyceraldehyde 3-phosphate + H+ + Pyruvate => CO2 + 1-deoxy-D-xylulose 5-phosphate in the cytosol. 1-deoxy-D-xylulose 5-phosphate synthase (EC 2.2.1.7), encoded by Dxs.
- 1-deoxy-D-xylulose 5-phosphate + H+ + NADPH => 2-C-methyl-D-erythritol 4-phosphate + NADP+ in the cytosol. 1-deoxy-D-xylulose reductoisomerase (EC 1.1.1.267), encoded by Dxr.
- 2-C-methyl-D-erythritol 4-phosphate + CTP + H+ => 4-(cytidine 5'-diphospho)-2-C-methyl-D-erythritol + Diphosphate in the cytosol. 2-C-methyl-D-erythritol 4-phosphate cytidylyltransferase (EC 2.7.7.60), encoded by IspD.
- 4-(cytidine 5'-diphospho)-2-C-methyl-D-erythritol + ATP => 2-phospho-4-(cytidine 5'-diphospho)-2-C-methyl-D-erythritol + ADP + H+ in the cytosol. 4-(cytidine 5'-diphospho)-2-C-methyl-D-erythritol kinase (EC 2.7.1.148), encoded by IspE.
- 2-phospho-4-(cytidine 5'-diphospho)-2-C-methyl-D-erythritol => 2-C-methyl-D-erythritol 2,4-cyclodiphosphate + CMP in the cytosol. 2-C-methyl-D-erythritol 2,4-cyclodiphosphate synthase (EC 4.6.1.12), encoded by IspF.
- 2-C-methyl-D-erythritol 2,4-cyclodiphosphate + 2 Flavodoxin reduced + H+ => 2 Flavodoxin semi oxidized + 1-hydroxy-2-methyl-2-(E)-butenyl 4-diphosphate + H2O in the cytosol. 2C-methyl-D-erythritol 2,4 cyclodiphosphate dehydratase, encoded by (FldB and IspG) or (FldA and IspG).
- 1-hydroxy-2-methyl-2-(E)-butenyl 4-diphosphate + H+ + NADH => Dimethylallyl diphosphate + H2O + NAD+ in the cytosol. 1-hydroxy-2-methyl-2-(E)-butenyl 4-diphosphate reductase (dmpp) (EC 1.17.1.2), encoded by IspH.
- Dimethylallyl diphosphate + Isopentenyl diphosphate => Geranyl diphosphate + Diphosphate in the cytosol. Dimethylallyltranstransferase (EC 2.5.1.1), encoded by IspA.
- Geranyl diphosphate + Isopentenyl diphosphate => Farnesyl diphosphate + Diphosphate in the cytosol. Geranyltranstransferase (EC 2.5.1.10), encoded by IspA.
- Farnesyl diphosphate + H2O + Protoheme => Heme O + Diphosphate in the cytosol. Heme O synthase (EC 2.5.1.-), encoded by CyoE.
- Farnesyl diphosphate + 5 Isopentenyl diphosphate => All-trans-Octaprenyl diphosphate + 5 Diphosphate in the cytosol. Octaprenyl pyrophosphate synthase (EC 2.5.1.90), encoded by IspB.
- 1,4-Dihydroxy-2-naphthoate + H+ + All-trans-Octaprenyl diphosphate => 2-Demethylmenaquinol 8 + CO2 + Diphosphate in the cytosol. 1,4-dihydroxy-2-naphthoate octaprenyltransferase (EC 2.5.1.74), encoded by MenA.
- 2-Demethylmenaquinol 8 + S-Adenosyl-L-methionine => S-Adenosyl-L-homocysteine + H+ + Menaquinol 8 in the cytosol. S-adenosylmethione:2-demthylmenaquinole methyltransferase (menaquinone 8) (EC 2.1.1.163), encoded by UbiE.
- 4-Hydroxybenzoate + All-trans-Octaprenyl diphosphate => 3-Octaprenyl-4-hydroxybenzoate + Diphosphate in the cytosol. Hydroxybenzoate octaprenyltransferase (EC 2.5.1.39), encoded by UbiA.
- 3-Octaprenyl-4-hydroxybenzoate + H+ => 2-Octaprenylphenol + CO2 in the cytosol. Octaprenyl-hydroxybenzoate decarboxylase (EC 4.1.1.98), encoded by UbiD and UbiX.
- 2-Octaprenylphenol + 0.5 O2 => 2-Octaprenyl-6-hydroxyphenol in the cytosol. 2-Octaprenylphenol hydroxylase, encoded by UbiB.
- 2-Octaprenyl-6-hydroxyphenol + S-Adenosyl-L-methionine => 2-Octaprenyl-6-methoxyphenol + S-Adenosyl-L-homocysteine + H+ in the cytosol. 2-octaprenyl-6-hydroxyphenol methylase (EC 2.1.1.222), encoded by UbiG.
- 2-Octaprenyl-6-methoxyphenol + 0.5 O2 => 2-Octaprenyl-6-methoxy-1,4-benzoquinol in the cytosol. 2-octaprenyl-6-methoxyphenol hydroxylase, encoded by UbiH.
- 2-Octaprenyl-6-methoxy-1,4-benzoquinol + S-Adenosyl-L-methionine => 2-Octaprenyl-3-methyl-6-methoxy- 1,4-benzoquinol + S-Adenosyl-L-homocysteine + H+ in the cytosol. 2-Octaprenyl-6-methoxy-benzoquinol methylase (EC 2.1.1.201), encoded by UbiE.
- 2-Octaprenyl-3-methyl-6-methoxy- 1,4-benzoquinol + 0.5 O2 => 2-Octaprenyl-3-methyl-5-hydroxy-6-methoxy-1,4-benzoquinol in the cytosol. 2-Octaprenyl-3-methyl-6-methoxy-1,4-benzoquinol hydroxylase, encoded by UbiF.
- 2-Octaprenyl-3-methyl-5-hydroxy-6-methoxy-1,4-benzoquinol + S-Adenosyl-L-methionine => S-Adenosyl-L-homocysteine + H+ + Ubiquinol-8 in the cytosol. 3-Dimethylubiquinonol 3-methyltransferase (EC 2.1.1.64), encoded by UbiG.
- 2-Octaprenyl-3-methyl-6-methoxy- 1,4-benzoquinol + 2 ATP + 3 H2O + NAD+ => 2-Octaprenyl-3-methyl-5-hydroxy-6-methoxy-1,4-benzoquinol + 2 ADP + 3 H+ + NADH + 2 Phosphate in the cytosol. 2-Octaprenyl-3-methyl-6-methoxy-1,4-benzoquinol hydroxylase (anaerobic), no gene assigned.
- 2-Octaprenyl-6-methoxyphenol + 2 ATP + 3 H2O + NAD+ => 2-Octaprenyl-6-methoxy-1,4-benzoquinol + 2 ADP + 3 H+ + NADH + 2 Phosphate in the cytosol. 2-octaprenyl-6-methoxyphenol hydroxylase (anaerobic), no gene assigned.
- 2-Octaprenylphenol + 2 ATP + 3 H2O + NAD+ => 2-Octaprenyl-6-hydroxyphenol + 2 ADP + 3 H+ + NADH + 2 Phosphate in the cytosol. 2-Octaprenylphenol hydroxylase (anaerobic), no gene assigned.
- Farnesyl diphosphate + 8 Isopentenyl diphosphate => 8 Diphosphate + Undecaprenyl diphosphate in the cytosol. Undecaprenyl diphosphate synthase (EC 2.5.1.31), encoded by IspU.
- Isopentenyl diphosphate <=> Dimethylallyl diphosphate in the cytosol. Isopentenyl-diphosphate D-isomerase (EC 5.3.3.2), encoded by Idi.
- 1-hydroxy-2-methyl-2-(E)-butenyl 4-diphosphate + H+ + NADH => H2O + Isopentenyl diphosphate + NAD+ in the cytosol. 1-hydroxy-2-methyl-2-(E)-butenyl 4-diphosphate reductase (ipdp) (EC 1.17.1.2), encoded by IspH.
- 2-C-methyl-D-erythritol 2,4-cyclodiphosphate + NADH => 1-hydroxy-2-methyl-2-(E)-butenyl 4-diphosphate + H2O + NAD+ in the cytosol. 2C-methyl-D-erythritol 2,4 cyclodiphosphate dehydratase, encoded by IspG.
- 1-deoxy-D-xylulose 5-phosphate + NAD+ + O-Phospho-4-hydroxy-L-threonine => CO2 + 2 H2O + H+ + NADH + Pyridoxine 5'-phosphate + Phosphate in the cytosol. Pyridoxine 5'-phosphate synthase, encoded by PdxA and PdxJ.
- NAD+ + Pyridoxine 5'-phosphate => H+ + NADH + Pyridoxal 5'-phosphate in the cytosol. Pyridoxine 5'-phosphate oxidase (anaerboic, no gene assigned.
- D-Alanine + Pyridoxal 5'-phosphate => Pyridoxamine 5'-phosphate + Pyruvate in the cytosol. D-alanine transaminase, encoded by GlyA or LtaE.
- H2O + Pyridoxamine 5'-phosphate => Phosphate + Pyridoxamine in the cytosol. Hypothetical enyme (EC 3.1.3.74), no gene assigned.
- ATP + Pyridoxamine => ADP + H+ + Pyridoxamine 5'-phosphate in the cytosol. Pyridoxamine kinase (EC 2.7.1.35), encoded by PdxK.
- H2O + O2 + Pyridoxamine 5'-phosphate => Hydrogen peroxide + Ammonium + Pyridoxal 5'-phosphate in the cytosol. Pyridoxamine 5'-phosphate oxidase (EC 1.4.3.5), encoded by PdxH.
- L-Alanine + Pyridoxal 5'-phosphate => Pyridoxamine 5'-phosphate + Pyruvate in the cytosol. Alanine transaminase, encoded by LtaE or GlyA.
- H2O + Pyridoxal 5'-phosphate => Phosphate + Pyridoxal in the cytosol. Pyridoxal 5-phosphate phosphatase (EC 3.1.3.74), encoded by Cof or YigL or YbhA.
- ATP + Pyridoxal => ADP + H+ + Pyridoxal 5'-phosphate in the cytosol. Pyridoxal kinase (EC 2.7.1.35), encoded by PdxY or PdxK.
- O2 + Pyridoxine 5'-phosphate => Hydrogen peroxide + Pyridoxal 5'-phosphate in the cytosol. Pyridoxine 5'-phosphate oxidase (EC 1.4.3.5), encoded by PdxH.
- H2O + Pyridoxine 5'-phosphate => Phosphate + Pyridoxine in the cytosol. Pyridoxine 5-phosphate phosphatase (EC 3.1.3.74), encoded by YbhA.
- ATP + Pyridoxine => ADP + H+ + Pyridoxine 5'-phosphate in the cytosol. Pyridoxine kinase (EC 2.7.1.35), encoded by PdxK.
- ATP + Dehydroglycine + 1-deoxy-D-xylulose 5-phosphate + H+ + IscS with bound sulfur + NADPH => 4-Methyl-5-(2-phosphoethyl)-thiazole + AMP + CO2 + 2 H2O + IscS sulfur acceptor protein + NADP+ + Diphosphate in the cytosol. Thiazole phosphate synthesis, encoded by IscS and ThiF and ThiH and ThiI and ThiS.
- 2-Methyl-4-amino-5-hydroxymethylpyrimidine diphosphate + 4-Methyl-5-(2-phosphoethyl)-thiazole + H+ => Diphosphate + Thiamin monophosphate in the cytosol. Thiamine-phosphate diphosphorylase (EC 2.5.1.3), encoded by ThiE.
- ATP + Thiamin monophosphate => ADP + Thiamine diphosphate in the cytosol. Thiamine-phosphate kinase (EC 2.7.4.16), encoded by ThiL.
- H2O + Thiamine diphosphate => H+ + Phosphate + Thiamin monophosphate in the cytosol. Thiamin pyrophosphatase (EC 3.6.1.-, 3.6.1.15), encoded by NudJ.
- ADP + H+ + Thiamine diphosphate => Adenosine thiamine triphosphate + Phosphate in the cytosol. ThDP adenylyl transferase (EC 2.7.7), no gene assigned.
- 2-Oxoglutarate + H+ + Thiamine diphosphate => CO2 + Succinate semialdehyde-thiamin diphosphate anion in the cytosol. 2-oxoglutarate decarboxylase (EC 4.1.1.71), encoded by MenD.
- Isochorismate + Succinate semialdehyde-thiamin diphosphate anion => 2-Succinyl-6-hydroxy-2,4-cyclohexadiene-1-carboxylate + Pyruvate + Thiamine diphosphate in the cytosol. 2-succinyl-6-hydroxy-2,4-cyclohexadiene 1-carboxylate synthase, encoded by MenD.
- 2-Succinyl-6-hydroxy-2,4-cyclohexadiene-1-carboxylate => H2O + O-Succinylbenzoate in the cytosol. O-succinylbenzoate-CoA synthase (EC 4.2.1.113), encoded by MenC.
- ATP + CoA + O-Succinylbenzoate => AMP + Diphosphate + O-Succinylbenzoyl-CoA in the cytosol. O-succinylbenzoate-CoA ligase (EC 6.2.1.26), encoded by MenE.
- H+ + O-Succinylbenzoyl-CoA => 1,4-dihydroxy-2-napthoyl-CoA + H2O in the cytosol. 1,4-dihydroxy-2-napthoyl-CoA synthase, encoded by MenB.
- 1,4-dihydroxy-2-napthoyl-CoA + H2O => CoA + 1,4-Dihydroxy-2-naphthoate + H+ in the cytosol. 1,4-dihydroxy-2-napthoyl-CoA thioesterase, encoded by YbgC.
- O-Succinylbenzoyl-CoA => CoA + 1,4-Dihydroxy-2-naphthoate in the cytosol. Naphthoate synthase (EC 4.1.3.36), encoded by MenB.
- L-Cysteine + IscS sulfur acceptor protein => L-Alanine + IscS with bound sulfur in the cytosol. ISC Cysteine desulfuration, encoded by IscS.
- L-Alanine + Pimeloyl-[acyl-carrier protein] => 8-Amino-7-oxononanoate + Acyl carrier protein + CO2 in the cytosol. 8-amino-7-oxononanoate synthase (EC 2.3.1.47), encoded by BioF.
- 8-Amino-7-oxononanoate + S-Adenosyl-L-methionine <=> S-Adenosyl-4-methylthio-2-oxobutanoate + 7,8-Diaminononanoate in the cytosol. Adenosylmethionine-8-amino-7-oxononanoate transaminase (EC 2.6.1.62), encoded by BioA.
- ATP + CO2 + 7,8-Diaminononanoate => ADP + Dethiobiotin + 3 H+ + Phosphate in the cytosol. Dethiobiotin synthase (EC 6.3.3.3), encoded by BioD.
- [2Fe-2S] iron-sulfur cluster + S-Adenosyl-L-methionine + Dethiobiotin => [2Fe-1S] desulfurated iron-sulfur cluster + Biotin + 5'-Deoxyadenosine + H+ + L-Methionine in the cytosol. Biotin synthase, encoded by BioB.
- [2Fe-1S] desulfurated iron-sulfur cluster + IscS with bound sulfur + IscU scaffold protein => 4 H+ + IscS sulfur acceptor protein + IscU with bound [2Fe-2S] cluster in the cytosol. ISC [2Fe-2S] regeneration, encoded by IscS and IscU.
- FADH2 + 2 Fe2+ + 2 IscS with bound sulfur + IscU with bound [2Fe-2S] cluster => FAD + 6 H+ + 2 IscS sulfur acceptor protein + IscU with two bound [2Fe-2S] clusters in the cytosol. ISC [2Fe-2S] Synthesis II, encoded by CyaY and IscS and IscU.
- FADH2 + 2 H+ + IscU with two bound [2Fe-2S] clusters => FAD + IscU with bound [4Fe-4S] cluster in the cytosol. ISC [4Fe-4S] Reduction, encoded by IscU.
- 4 H+ + IscU with bound [4Fe-4S] cluster => [4Fe-4S] iron-sulfur cluster + IscU scaffold protein in the cytosol. ISC [4Fe-4S] Transfer, encoded by IscA and IscU.
- 2 [4Fe-4S] iron-sulfur cluster + Hydrogen peroxide + 2 H+ => 2 [3Fe-4S] damaged iron-sulfur cluster + 2 Iron (Fe3+) + 2 H2O in the cytosol. Iron-sulfur cluster damage (peroxide, spontaneous), spontaneous (no gene).
- [3Fe-4S] damaged iron-sulfur cluster + Fe2+ => [4Fe-4S] iron-sulfur cluster in the cytosol. Iron-sulfur cluster repair, encoded by YtfE.
- 2 [4Fe-4S] iron-sulfur cluster + 2 H+ + 2 Nitric oxide => 2 [3Fe-4S] damaged iron-sulfur cluster + 2 Iron (Fe3+) + H2O + Nitrous oxide in the cytosol. Iron-sulfur cluster damage (nitrous oxide, spontaneous), spontaneous (no gene).
- FADH2 + 2 Iron (Fe3+) => FAD + 2 Fe2+ + 2 H+ in the cytosol. Fe(III) reduction, encoded by Fre.
- Fe2+ + Protoporphyrin => 2 H+ + Protoheme in the cytosol. Ferrochelatase (EC 4.99.1.1), encoded by HemH.
- FADH2 + 2 Fe2+ + 2 IscS with bound sulfur + IscU scaffold protein => FAD + 6 H+ + 2 IscS sulfur acceptor protein + IscU with bound [2Fe-2S] cluster in the cytosol. ISC [2Fe-2S] Synthesis, encoded by CyaY and IscS and IscU.
- 4 H+ + IscU with bound [2Fe-2S] cluster => [2Fe-2S] iron-sulfur cluster + IscU scaffold protein in the cytosol. ISC [2Fe-2S] Transfer, encoded by IscA and IscU.
- ATP + FADH2 + 2 Fe2+ + H2O + SufBCD scaffold complex + 2 SufSE with bound sulfur => ADP + FAD + 7 H+ + Phosphate + SufBCD with bound [2Fe-2S] cluster + 2 SufSE sulfur acceptor complex in the cytosol. SUF [2Fe-2S] Synthesis, encoded by CyaY and SufB and SufC and SufD and SufE and SufS.
- ATP + FADH2 + 2 Fe2+ + H2O + SufBCD with bound [2Fe-2S] cluster + 2 SufSE with bound sulfur => ADP + FAD + 7 H+ + Phosphate + SufBCD with two bound [2Fe-2S] clusters + 2 SufSE sulfur acceptor complex in the cytosol. SUF [2Fe-2S] Synthesis II, encoded by CyaY and SufB and SufC and SufD and SufE and SufS.
- FADH2 + 2 H+ + SufBCD with two bound [2Fe-2S] clusters => FAD + SufBCD with bound [4Fe-4S] cluster in the cytosol. SUF [4Fe-4S] Reduction, encoded by SufB and SufC and SufD.
- 4 H+ + SufBCD with bound [4Fe-4S] cluster => [4Fe-4S] iron-sulfur cluster + SufBCD scaffold complex in the cytosol. SUF [4Fe-4S] Transfer, encoded by SufA and SufB and SufC and SufD.
- [4Fe-4S] iron-sulfur cluster + 2 S-Adenosyl-L-methionine + H+ + NAD+ + Octanoate (protein bound) => [2Fe-2S] iron-sulfur cluster + 2 5'-Deoxyadenosine + 2 Fe2+ + Lipoate (protein bound) + 2 L-Methionine + NADH in the cytosol. Lipoate synthase, encoded by LipA.
- 5'-Deoxyadenosine + H2O => 5'-deoxyribose + Adenine in the cytosol. 5'-deoxyadenosine nuclosidase, encoded by Mtn.
- Fe2+ + Sirohydrochlorin => 3 H+ + Siroheme in the cytosol. Sirohydrochlorin ferrochelatase (EC 4.99.1.4), encoded by CysG.
- [2Fe-1S] desulfurated iron-sulfur cluster + ATP + H2O + SufBCD scaffold complex + SufSE with bound sulfur => ADP + 5 H+ + Phosphate + SufBCD with bound [2Fe-2S] cluster + SufSE sulfur acceptor complex in the cytosol. SUF [2Fe-2S] regeneration, encoded by SufB and SufC and SufD and SufE and SufS.
- 4 H+ + SufBCD with bound [2Fe-2S] cluster => [2Fe-2S] iron-sulfur cluster + SufBCD scaffold complex in the cytosol. SUF [2Fe-2S] Transfer, encoded by SufA and SufB and SufC and SufD.
- L-Cysteine + SufSE sulfur acceptor complex => L-Alanine + SufSE with bound sulfur in the cytosol. SUF Cysteine desulfuration, encoded by SufE and SufS.
- L-Alanine + H+ + Pimeloyl-CoA <=> 8-Amino-7-oxononanoate + CO2 + CoA in the cytosol. 8-amino-7-oxononanoate synthase (EC 2.3.1.47), encoded by BioF.
- S-Adenosyl-L-methionine + Dethiobiotin + Sulfur => Biotin + 5'-Deoxyadenosine + H+ + L-Methionine in the cytosol. Biotin synthase (EC 2.8.1.6), encoded by BioB.
- IscS with bound sulfur + MoaD Protein with bound AMP + NADH => AMP + IscS sulfur acceptor protein + MoaD Protein with thiocarboxylate + NAD+ in the cytosol. MoaD sulfuration (nadh, assumed), encoded by IscS and MoaD.
- Cyclic pyranopterin monophosphate + Copper + 2 MoaD Protein with thiocarboxylate => 5 H+ + 2 MoaD Protein with carboxylate + Molybdopterin in the cytosol. Molybdopterin synthase, encoded by MoaD and MoaE.
- ATP + H+ + MoaD Protein with carboxylate => MoaD Protein with bound AMP + Diphosphate in the cytosol. Molybdopterin synthase sulfurylase, encoded by MoeB.
- ATP + H+ + Molybdopterin => Adenylated molybdopterin + Diphosphate in the cytosol. Molybdopterin adenylyltransferase (EC 2.7.7.75), encoded by Mog.
- Molybdenum cofactor + Adenylated molybdopterin => AMP + Bis-molybdenum cofactor + Copper in the cytosol. Bis-molybdenum cofactor synthase, encoded by MoeA.
- Bis-molybdenum cofactor + GTP + H+ => Bis-molybdopterin mono-guanine dinucleotide + Diphosphate in the cytosol. Bis-molybdopterin guanine dinucleotide synthase (single GDP), encoded by MobA or (MobA and MobB).
- Bis-molybdopterin mono-guanine dinucleotide + GTP + H+ => Bis-molybdopterin guanine dinucleotide + Diphosphate in the cytosol. Bis-molybdopterin guanine dinucleotide synthase, encoded by MobA or (MobA and MobB).
- Adenylated molybdopterin + Tungsten binding cofactor => AMP + Tungsten bispterin cofactor + Copper in the cytosol. Tungsten bispterin cofactor synthase, encoded by MoeA.
- Tungsten bispterin cofactor + GTP + H+ => Tungsten bispterin cofactor mono-guanine dinucleotide + Diphosphate in the cytosol. Tungsten bispterin guanine dinucleotide synthase (single GDP), encoded by MobA or (MobA and MobB).
- Tungsten bispterin cofactor mono-guanine dinucleotide + GTP + H+ => Tungsten bispterin cofactor guanine dinucleotide + Diphosphate in the cytosol. Tungsten bispterin guanine dinucleotide synthase, encoded by MobA or (MobA and MobB).
- 2 H+ + Molybdate + Adenylated molybdopterin => AMP + Copper + H2O + Molybdenum cofactor in the cytosol. Molybdenum cofactor synthase, encoded by MoeA.
- CTP + H+ + Molybdenum cofactor => Molybdopterin cytosine dinucleotide + Diphosphate in the cytosol. Molybdopterin cytidine dinucleotide synthase, encoded by MocA.
- GTP + H+ + Molybdenum cofactor => Molybdopterin guanine dinucleotide + Diphosphate in the cytosol. Molybdopterin guanine dinucleotide synthase, encoded by MobA or (MobA and MobB).
- 2 H+ + Adenylated molybdopterin + Tungstate => AMP + Copper + H2O + Tungsten binding cofactor in the cytosol. Tungsten pterin cofactor synthase, encoded by MoeA.
- ATP + L-Cysteine + 1-deoxy-D-xylulose 5-phosphate + L-Tyrosine => 4-Hydroxy-benzyl alcohol + 4-Methyl-5-(2-phosphoethyl)-thiazole + L-Alanine + AMP + CO2 + H2O + H+ + Diphosphate in the cytosol. Thiazole phosphate synthesis, encoded by IscS and ThiF and (ThiH and ThiG) and ThiI and ThiS.
- ATP + L-Cysteine + L-Glutamate => ADP + Gamma-L-Glutamyl-L-cysteine + H+ + Phosphate in the cytosol. Gamma-glutamylcysteine synthetase (EC 6.3.2.2), encoded by GshA.
- ATP + Gamma-L-Glutamyl-L-cysteine + Glycine => ADP + Reduced glutathione + H+ + Phosphate in the cytosol. Glutathione synthetase (EC 6.3.2.3), encoded by GshB.
- Formaldehyde + Reduced glutathione <=> Hydroxymethylglutathione in the cytosol. Formaldehyde glutathione ligase (spontaneous) (EC 4.4.1.22), spontaneous (no gene).
- Hydroxymethylglutathione + NAD+ <=> S-Formylglutathione + H+ + NADH in the cytosol. Formaldehyde dehydrogenase (EC 1.1.1.284), encoded by FrmA.
- S-Formylglutathione + H2O => Formate + Reduced glutathione + H+ in the cytosol. S-Formylglutathione hydralase (EC 3.1.2.12), encoded by YeiG or FrmB.
- Oxidized glutathione + H+ + NADPH <=> 2 Reduced glutathione + NADP+ in the cytosol. Glutathione oxidoreductase (EC 1.8.1.7), encoded by Gor.